Drug: Chlorprothixene (JAN/USAN/INN)
KEGG drug D00790
Also called: Taractan (TN)

Properties:
- Formula: C18H18ClNS
- Exact mass: 315.0848
- Mol weight: 315.86

Efficacy:
- Antipsychotic, Dopamine receptor antagonist

Targets:
- DRD1
- DRD2

Pathways of the targets:
- Neuroactive ligand-receptor interaction (hsa04080)
- Dopaminergic synapse (hsa04728)

Class:
- Neuropsychiatric agent
- DG01478  Dopamine antagonist

Classification:
- Anatomical Therapeutic Chemical (ATC) classification > N NERVOUS SYSTEM > N05 PSYCHOLEPTICS > N05A ANTIPSYCHOTICS > N05AF Thioxanthene derivatives > N05AF03 Chlorprothixene
- Drug groups > Neuropsychiatric agent > DG01478  Dopamine antagonist > DG00894  Chlorprothixene
- Target-based classification of drugs > G Protein-coupled receptors > Rhodopsin family > Dopamine > DRD1
- Target-based classification of drugs > G Protein-coupled receptors > Rhodopsin family > Dopamine > DRD2

Comment:
- Thioxanthene derivative
- Same as: C07953
- ATC code: N05AF03
- Chemical structure group: DG00894

Cross-references:
- CAS: 113-59-7
- PubChem: 7847855
- ChEBI: 3651 50931
- LigandBox: D00790
- NIKKAJI: J52.995H
